C1b-C1b:C1c+*-*+O2b:C2b-C1y; C1c-C1y:C1b+O1a+*+*-*+*+C1y+C1z:C2b-C2b; C2b-C1y:*-C1y:C1b+C2c-C1b+C1z; C2c-C1z:*-C1y:C1a+C1b+C2b-C1a+C1b+C1y
KEGG reaction class RC03432 (atom-type changes at the reaction centre, the different atoms and the matched atoms)

Substrate-product pairs:
* Presqualene diphosphate / Hydroxysqualene

Reactions:
* Presqualene diphosphate + H2O <=> Hydroxysqualene + Diphosphate (R11410)
